Relations of Homo sapiens CYP4F12 in Comparative Toxicogenomics Database, through Pathway Commons

CYP4F12 is affected by Arsenic [PMID 32525701]; CH-223191 [PMID 28655636]; N,N-diethyl-m-toluamide [PMID 27091632]; Senkirkine [PMID 26100227]; aflatoxin B1 [PMID 20106945, 27153756]; all-trans-retinoic acid [PMID 33167477]; avobenzone [PMID 31016361]; benzo[a]pyrene [PMID 20106945, 27901495, 32234424]; cisplatin [PMID 27392435]; copper(II) sulfate [PMID 19549813]; cyclosporin A [PMID 20106945, 25562108]; ethanol [PMID 28062356]; fipronil [PMID 27091632]; formaldehyde [PMID 23649840]; ketoconazole [PMID 14709627]; methylisothiazolinone [PMID 31629900]; nickel atom [PMID 24768652]; obeticholic acid [PMID 27939613]; paracetamol [PMID 22230336]; senecionine [PMID 26100227]; silicon dioxide [PMID 25895662]; sodium dodecyl sulfate [PMID 31734321].